Pathway figure: Infection cycle of HCV
Paper: Hepatitis C Virus Infection Induces Autophagy as a Prosurvival Mechanism to Alleviate Hepatic ER-Stress Response. Srikanta Dash, et al. Viruses. 2016 May;8(5):150. PMC4885105, Figure 2
Text mining of the figure suggests these Homo sapiens genes: EGFR, NPC1L1, LDLR, CLDN1, OCLN, CD81, LZTR1

Caption: Infection cycle of HCV. The infection of HCV is initiated by the attachment and entry of virus particle through a number of cell surface receptors. The HCV RNA binds to ribosome and translates a single large polyprotein, which is a process into structural and non-structural proteins. Accumulation of viral proteins induces endoplasmic reticulum (ER)-stress response that leads to proliferation of ER-membranes and formation of membranous web structure. HCV replication produces many new genomic positive strand and negative strand RNA. Genomic HCV positive strand RNA packages into complete infectious virus particles that release through secretory pathway.
